# Targets of UME1

Organism: Saccharomyces cerevisiae S288C
Source: Saccharomyces Genome Database

Targets (31):
- RDN25-1, 25S ribosomal RNA: microarray RNA expression level
- YNCB0013W (tQ(UUG)B), tRNA-Gln: microarray RNA expression level
- GPX2 (YBR244W), glutathione peroxidase GPX2: microarray RNA expression level
- ZRT1 (YGL255W), high-affinity Zn(2+) transporter ZRT1: microarray RNA expression level
- BTN2 (YGR142W), Btn2p: microarray RNA expression level
- CUP1-1 (YHR053C), metallothionein CUP1-1: microarray RNA expression level
- CUP1-2 (YHR055C), metallothionein CUP1-2: microarray RNA expression level
- CWP1 (YKL096W), Cwp1p: microarray RNA expression level
- MIA40 (YKL195W), Mia40p: microarray RNA expression level
- AFB1 (YLR040C), Afb1p: microarray RNA expression level
- NFG1 (YLR042C), Nfg1p: microarray RNA expression level
- YLR162W, uncharacterized protein: microarray RNA expression level
- RRT15 (YLR162W-A), Rrt15p: microarray RNA expression level
- NCW2 (YLR194C), Ncw2p: microarray RNA expression level
- BNA5 (YLR231C), kynureninase: microarray RNA expression level
- YLR297W, uncharacterized protein: microarray RNA expression level
- PML39 (YML107C), Pml39p: microarray RNA expression level
- YMR085W, uncharacterized protein: microarray RNA expression level
- TAF9 (YMR236W), chromatin modification protein: microarray RNA expression level
- YMR316C-A, uncharacterized protein: microarray RNA expression level
- DIA1 (YMR316W), Dia1p: microarray RNA expression level
- CMK2 (YOL016C), calmodulin-dependent protein kinase CMK2: microarray RNA expression level
- ZEO1 (YOL109W), Zeo1p: microarray RNA expression level
- STI1 (YOR027W), Hsp90 cochaperone STI1: microarray RNA expression level
- MTR10 (YOR160W), mRNA transport regulator MTR10: microarray RNA expression level
- RCN2 (YOR220W), Rcn2p: microarray RNA expression level
- YOR385W, uncharacterized protein: microarray RNA expression level
- UME1 (YPL139C), Ume1p: microarray RNA expression level
- ANT1 (YPR128C), Ant1p: microarray RNA expression level
- YPR130C: microarray RNA expression level
- YPR150W: microarray RNA expression level

Regulator gene: YPL139C, Ume1p
